Regulon: BirA regulon
Species: Bacillus amyloliquefaciens FZB42
Database: RegPrecise 3
Biological process: Biotin biosynthesis
Effector: Biotin
Regulator family: BirA
Regulator locus tag: RBAM_020590
Regulog: BirA - Bacillales
Regulator type: Transcription factor
Regulation mode: repressor
Size: 10 genes in 3 operons
Method: comparative genomics reconstruction; positions are relative to the first gene's start codon

Regulated operons:
- bioW-bioA-bioF-bioD-bioB-bioI. Sites: CAGTTAAC-(15)-GTTGACAT at -126 (score 7.2); GTGTTAAC-(15)-GTTAACAT at -64 (score 8.2). Genes: bioW (RBAM_018290): Pimeloyl-CoA synthase (EC 6.2.1.14); bioA (RBAM_018280): Adenosylmethionine-8-amino-7-oxononanoate aminotransferase (EC 2.6.1.62); bioF (RBAM_018270): 8-amino-7-oxononanoate synthase (EC 2.3.1.47); bioD (RBAM_018260): Dethiobiotin synthetase (EC 6.3.3.3); bioB (RBAM_018250): Biotin synthase (EC 2.8.1.6); bioI (RBAM_018240): Biotin biosynthesis protein BioI of cytochrome P450 family, pimeloyl-ACP producing.
- bioY1. Site: TAGTAAAC-(15)-GTTGACAA at -84 (score 7.9). Genes: bioY1 (RBAM_029080): Substrate-specific component BioY of biotin ECF transporter.
- bioY2-yhfT-yhfS. Site: ATGTTAAC-(15)-GTTGACAT at -87 (score 8.6). Genes: bioY2 (RBAM_010550): Substrate-specific component BioY of biotin ECF transporter; yhfT (RBAM_010540): Long-chain-fatty-acid--CoA ligase (EC 6.2.1.3); yhfS (RBAM_010530): Acetyl-CoA acetyltransferase (EC 2.3.1.9).
